Pathway figure: DDR components regulate NFKB signaling pathways
Paper: When DNA-damage responses meet innate and adaptive immunity. Jie Tong, et al. Cell Mol Life Sci. 2024 Dec;81(1). PMC11023972, F4
Possible Homo sapiens genes, matched automatically to the figure's text: MYD88, TRAF6, TLR7, TLR8, TLR9, ATM, IRF7

Caption: DDR components regulate NF-κB signaling pathways. Although a few DDR components have been elucidated to be involved in the NF-κB signaling pathway, the inflammation response is extensively activated in the DNA-damage repairing process. Therefore, the specific roles of DDR components in NF-κB signaling pathway may be explored in the future
